5-fluoro-2-indolyldeschlorohalopemide
Rattus norvegicus, Comparative Toxicogenomics Database, MeSH C546435

Effects on cell and tissue processes:
- 5-fluoro-2-indolyldeschlorohalopemide inhibits the reaction [dinitrophenyl-bovine serum albumin results in increased positive regulation of phospholipase D activity], in Mast Cells (PMID 31429102)
